Equation: trimethylamine N-oxide + H(+) = dimethylamine + formaldehyde
Participants:
- trimethylamine N-oxide: CHEBI:15724; formula C3H9NO, charge 0; SMILES C[N+](C)(C)[O-]
- H(+) [hydron]: CHEBI:15378; formula H, charge 1; SMILES [H+]
- dimethylamine [dimethylaminium]: CHEBI:58040; formula C2H8N, charge 1; SMILES C[NH2+]C
- formaldehyde: CHEBI:16842; formula CH2O, charge 0; SMILES C=O
Reaction SMILES (left to right): C[N+](C)(C)[O-].[H+]>>C[NH2+]C.[H]C([H])=O
Status: approved, chemically balanced.

Enzymes curated in Swiss-Prot (1 proteins, 1 organisms):
- Ruegeria pomeroyi (strain ATCC 700808 / DSM 15171 / DSS-3) (Silicibacter pomeroyi): tdm (Q5LT52; physiological direction left-to-right; experimental; PMID:24550299)

Literature: PMID:5116524, PMID:11946146

Enzyme classification: EC 4.1.2.32, trimethylamine-oxide aldolase
Gene Ontology function: GO:0050352 trimethylamine-oxide aldolase activity
Cross-references: MetaCyc TRIMETHYLAMINE-OXIDE-ALDOLASE-RXN; KEGG R02512
Rhea entry RHEA:20217.
